Probable glutamate/gamma-aminobutyrate antiporter (gadC, b1492, UniProt P63235); also called Extreme acid sensitivity protein

Organism: Escherichia coli K-12 MG1655
Location: Cell inner membrane; Multi-pass membrane protein
General function: Involved in amino acid transmembrane transporter activity
Specific function: Involved in glutamate-dependent acid resistance. Imports glutamate inside the cell while simultaneously exporting to the periplasm the GABA produced by gadA and gadB. The gad system helps to maintain a near-neutral intracellular pH when cells are exposed to extremely acidic conditions. The ability to survive transit through the acidic conditions of the stomach is essential for successful colonization of the mammalian host by commensal and pathogenic bacteria

Metabolites:
gamma-Aminobutyric acid; L-Glutamate

Gene Ontology:
Component: cell part; integral to membrane; intrinsic to membrane; membrane; membrane part
Function: active transmembrane transporter activity; amine transmembrane transporter activity; amino acid transmembrane transporter activity; transmembrane transporter activity; transporter activity
Process: amine transport; amino acid transport; establishment of localization; transmembrane transport; transport

References:
PMID 9097039, PMID 9278503, PMID 15919996, PMID 10383761, PMID 16738553, PMID 8682809, PMID 12940989, PMID 12399493, PMID 12694615, PMID 11976288, PMID 12855178, PMID 12867478